One subsystem of iECOK1_1307, a genome-scale metabolic model of Escherichia coli IHE3034: 119 reactions and 76 genes.

1. Silver transport out via proton antiport
   Silver [cytosol] + H+ [extracellular space] => Silver [extracellular space] + H+ [cytosol]
   Genes: cusC [ECOK1_0581] and cusF [ECOK1_0582] and cusB [ECOK1_0583] and cusA [ECOK1_0584]

2. Aerobactin reductase
   2 Aerobactin + Flavin adenine dinucleotide reduced => 2 Aerobactin minus Fe3 + Flavin adenine dinucleotide oxidized + 2 Fe2+ + 2 H+  (cytosol)

3. Aerobactin secretion (to periplasm)
   Aerobactin minus Fe3 [cytosol] + H+ [periplasm] => Aerobactin minus Fe3 [periplasm] + H+ [cytosol]

4. Iron (Fe+2) transport out via proton antiport (periplasm)
   Fe2+ [cytosol] + H+ [periplasm] => Fe2+ [periplasm] + H+ [cytosol]
   Genes: fieF [ECOK1_4383]

5. Iron (II) transport via ABC system (periplasm)
   ATP [cytosol] + Fe2+ [periplasm] + H2O [cytosol] => ADP [cytosol] + Fe2+ [cytosol] + H+ [cytosol] + Phosphate [cytosol]
   Genes: feoB [ECOK1_3823]

6. Iron (II) transport in via proton symport (periplasm)
   Fe2+ [periplasm] + H+ [periplasm] => Fe2+ [cytosol] + H+ [cytosol]
   Genes: mntH [ECOK1_2707]

7. Iron (+2) transport in via permease (no H+)
   Fe2+ [periplasm] => Fe2+ [cytosol]
   Genes: zupT [ECOK1_3471]

8. Ferroxidase, EC 1.16.3.1
   4 Fe2+ + 4 H+ + O2 => 4 Iron (Fe3+) + 2 H2O  (periplasm)
   Genes: cueO [ECOK1_0125]

9. Iron (III) transport via ABC system (periplasm to cytoplasm), EC 3.6.3.30
   ATP [cytosol] + Iron (Fe3+) [periplasm] + H2O [cytosol] => ADP [cytosol] + Iron (Fe3+) [cytosol] + H+ [cytosol] + Phosphate [cytosol]

10. Aerobactin reductase
   2 Aerobactin + Reduced FMN => 2 Aerobactin minus Fe3 + 2 Fe2+ + FMN + 2 H+  (cytosol)

11. Aerobactin reductase
   2 Aerobactin + Reduced riboflavin => 2 Aerobactin minus Fe3 + 2 Fe2+ + 2 H+ + Riboflavin  (cytosol)

12. Aerobactin Fe-loading reaction (spontaneous)
   Aerobactin minus Fe3 + Iron (Fe3+) => Aerobactin  (extracellular space)
   Genes: none (spontaneous)

13. Calcium (Ca+2) transport out via proton antiport (periplasm)
   Calcium [cytosol] + H+ [periplasm] => Calcium [periplasm] + H+ [cytosol]
   Genes: ECOK1_1370

14. Calcium / sodium antiporter (1:1)
   Calcium [cytosol] + Sodium [periplasm] <=> Calcium [periplasm] + Sodium [cytosol]
   Genes: ECOK1_3617

15. Chloride transport out via proton antiport (2:1) (periplasm)
   2 Chloride [periplasm] + H+ [cytosol] => 2 Chloride [cytosol] + H+ [periplasm]
   Genes: clcA [ECOK1_0158] or ECOK1_1710

16. Coprogen(Fe(III)) reductase
   2 Coprogen + Flavin adenine dinucleotide reduced => 2 Coprogen unloaded (no Fe(III)) + Flavin adenine dinucleotide oxidized + 2 Fe2+ + 2 H+  (cytosol)

17. Coprogen unloaded secretion
   Coprogen unloaded (no Fe(III)) [cytosol] + H+ [periplasm] => Coprogen unloaded (no Fe(III)) [periplasm] + H+ [cytosol]

18. Coprogen unloaded secretion (extracellular)
   Coprogen unloaded (no Fe(III)) [periplasm] + H+ [periplasm] => Coprogen unloaded (no Fe(III)) [extracellular space] + H+ [cytosol]

19. Coprogen Fe-loading reaction (spontaneaous)
   Coprogen unloaded (no Fe(III)) + Iron (Fe3+) => Coprogen  (extracellular space)
   Genes: none (spontaneous)

20. Coprogen(Fe(III)) reductase
   2 Coprogen + Reduced FMN => 2 Coprogen unloaded (no Fe(III)) + 2 Fe2+ + FMN + 2 H+  (cytosol)

21. Coprogen(Fe(III)) reductase
   2 Coprogen + Reduced riboflavin => 2 Coprogen unloaded (no Fe(III)) + 2 Fe2+ + 2 H+ + Riboflavin  (cytosol)

22. Copper (Cu +1) ABC transporter (periplasm), EC 3.6.3.54
   ATP [cytosol] + Cu+ [cytosol] + H2O [cytosol] => ADP [cytosol] + Cu+ [periplasm] + H+ [cytosol] + Phosphate [cytosol]
   Genes: copA [ECOK1_0468]

23. Cuprous Oxidase (Cu+1), EC 1.16.3
   4 Cu+ + 4 H+ + O2 => 4 Copper + 2 H2O  (periplasm)
   Genes: cueO [ECOK1_0125]

24. Copper transport in via permease (no H+)
   Copper [periplasm] => Copper [cytosol]
   Genes: zupT [ECOK1_3471]

25. Copper (Cu+2) ABC transporter (periplasm), EC 3.6.3.4
   ATP [cytosol] + Copper [cytosol] + H2O [cytosol] => ADP [cytosol] + Copper [periplasm] + H+ [cytosol] + Phosphate [cytosol]
   Genes: cadA [ECOK1_3898]

26. Cyanide sulfurtransferase (periplasmic), EC 2.8.1.1
   Hydrogen cyanide + Thiosulfate => H+ + Sulfite + Thiocyanate  (periplasm)
   Genes: pspE [ECOK1_1523]

27. FMNH2-dependent monooxygenase, EC 1.14.14.5
   Reduced FMN + Isethionic acid + O2 => FMN + Glycolaldehyde + H2O + H+ + Sulfite  (cytosol)
   Genes: ssuD [ECOK1_1002]

28. FMNH2-dependent monooxygenase (methanesulfonate), EC 1.14.14.34, 1.14.14.5
   Reduced FMN + Methanesulfonate + O2 => Formaldehyde + FMN + H2O + H+ + Sulfite  (cytosol)
   Genes: ssuD [ECOK1_1002]

29. FMNH2-dependent monooxygenase (ethanesulfonate)
   Ethanesulfonate + Reduced FMN + O2 => Acetaldehyde + FMN + H2O + H+ + Sulfite  (cytosol)
   Genes: ssuD [ECOK1_1002]

30. FMNH2-dependent monooxygenase (butanesulfonate), EC 1.14.14.5
   Butanesulfonate + Reduced FMN + O2 => Butanal + FMN + H2O + H+ + Sulfite  (cytosol)
   Genes: ssuD [ECOK1_1002]

31. FMNH2-dependent monooxygenase (sulfoacetate)
   Reduced FMN + O2 + Sulfoacetate => FMN + Glyoxylate + H2O + H+ + Sulfite  (cytosol)
   Genes: ssuD [ECOK1_1002]

32. Ferric 2,3-dihydroxybenzoylserine transport via ABC system (periplasm)
   ATP [cytosol] + Ferric 2,3-dihydroxybenzoylserine [periplasm] + H2O [cytosol] => ADP [cytosol] + Ferric 2,3-dihydroxybenzoylserine [cytosol] + H+ [cytosol] + Phosphate [cytosol]
   Genes: fepB [ECOK1_0604] and fepC [ECOK1_0599] and fepD [ECOK1_0602] and fepG [ECOK1_0601]

33. Release of Fe(III) from ferric 2,3-dihydroxybenzoylserine
   Ferric 2,3-dihydroxybenzoylserine => 2,3-dihydroxybenzoylserine + Iron (Fe3+)  (cytosol)

34. Ferric-dicitrate transport via ABC system (periplasm)
   ATP [cytosol] + Fe(III)hydroxamate [periplasm] + H2O [cytosol] => ADP [cytosol] + Fe(III)hydroxamate [cytosol] + H+ [cytosol] + Phosphate [cytosol]
   Genes: fhuB [ECOK1_0156] and fhuC [ECOK1_0154] and fhuD [ECOK1_0155]

35. Fe(III)hydroxamate reductase
   Flavin adenine dinucleotide reduced + 2 Fe(III)hydroxamate => Flavin adenine dinucleotide oxidized + 2 Fe2+ + 2 Fe(III)hydoxamate, unloaded + 2 H+  (cytosol)

36. Fe(III)hydroxamate unloaded secretion
   Fe(III)hydoxamate, unloaded [cytosol] + H+ [periplasm] => Fe(III)hydoxamate, unloaded [periplasm] + H+ [cytosol]

37. Fe(III)hydroxamate unloaded secretion (extracellular)
   Fe(III)hydoxamate, unloaded [periplasm] + H+ [periplasm] => Fe(III)hydoxamate, unloaded [extracellular space] + H+ [cytosol]

38. Fe(III) hydroxamate Fe-loading reaction (spontaneaous)
   Iron (Fe3+) + Fe(III)hydoxamate, unloaded => Fe(III)hydroxamate  (extracellular space)
   Genes: none (spontaneous)

39. Fe(III)hydroxamate reductase
   2 Fe(III)hydroxamate + Reduced FMN => 2 Fe2+ + 2 Fe(III)hydoxamate, unloaded + FMN + 2 H+  (cytosol)

40. Fe(III)hydroxamate reductase
   2 Fe(III)hydroxamate + Reduced riboflavin => 2 Fe2+ + 2 Fe(III)hydoxamate, unloaded + 2 H+ + Riboflavin  (cytosol)

41. Ferrichrome transport via ABC system (periplasm), EC 3.6.3.34
   ATP [cytosol] + Ferrichrome [periplasm] + H2O [cytosol] => ADP [cytosol] + Ferrichrome [cytosol] + H+ [cytosol] + Phosphate [cytosol]
   Genes: fhuB [ECOK1_0156] and fhuC [ECOK1_0154] and fhuD [ECOK1_0155]

42. Ferrichrome reductase
   Flavin adenine dinucleotide reduced + 2 Ferrichrome => Flavin adenine dinucleotide oxidized + 2 Fe2+ + 2 Ferrichrome minus Fe(III) + 2 H+  (cytosol)

43. Ferrichrome (minus Fe) secretion (to periplasm)
   Ferrichrome minus Fe(III) [cytosol] + H+ [periplasm] => Ferrichrome minus Fe(III) [periplasm] + H+ [cytosol]

44. Ferrichrome (minus Fe) secretion (to extracellular)
   Ferrichrome minus Fe(III) [periplasm] + H+ [periplasm] => Ferrichrome minus Fe(III) [extracellular space] + H+ [cytosol]

45. Ferrichrome Fe(III)-loading reaction (spontaneous)
   Iron (Fe3+) + Ferrichrome minus Fe(III) => Ferrichrome  (extracellular space)
   Genes: none (spontaneous)

46. Ferrichrome reductase
   2 Ferrichrome + Reduced FMN => 2 Fe2+ + 2 Ferrichrome minus Fe(III) + FMN + 2 H+  (cytosol)

47. Ferrichrome reductase
   2 Ferrichrome + Reduced riboflavin => 2 Fe2+ + 2 Ferrichrome minus Fe(III) + 2 H+ + Riboflavin  (cytosol)

48. Fe-enterobactin transport via ABC system (periplasm), EC 3.6.3.34
   ATP [cytosol] + Fe-enterobactin [periplasm] + H2O [cytosol] => ADP [cytosol] + Fe-enterobactin [cytosol] + H+ [cytosol] + Phosphate [cytosol]
   Genes: fepB [ECOK1_0604] and fepC [ECOK1_0599] and fepD [ECOK1_0602] and fepG [ECOK1_0601]

49. Enterochelin Esterase (Fe containing)
   Fe-enterobactin + 3 H2O => 3 2,3-dihydroxybenzoylserine + Iron (Fe3+) + 3 H+  (cytosol)
   Genes: fes [ECOK1_0596]

50. Fe-enterobactin reduction (Fe(III)-unloading)
   Flavin adenine dinucleotide reduced + 2 Fe-enterobactin => 2 Enterochelin + Flavin adenine dinucleotide oxidized + 2 Fe2+ + 2 H+  (cytosol)

51. Enterochelin Esterase, EC 3.1.1
   Enterochelin + 3 H2O => 3 2,3-dihydroxybenzoylserine + 3 H+  (cytosol)
   Genes: fes [ECOK1_0596]

52. Glycosyl transferase
   Enterochelin + UDPglucose => Enterobactin monoglycosylated + H+ + UDP  (cytosol)
   Genes: ECOK1_1111

53. Glycosyl transferase
   Enterobactin monoglycosylated + UDPglucose => H+ + Salmochelin-S4 + UDP  (cytosol)
   Genes: ECOK1_1111

54. Enterobactin hydrolase
   Enterochelin + H2O => 2-3-dihydroxybenzoylserine trimer  (cytosol)
   Genes: fes [ECOK1_0596]

55. Fe-enterobactin reduction (Fe(III)-unloading)
   2 Fe-enterobactin + Reduced FMN => 2 Enterochelin + 2 Fe2+ + FMN + 2 H+  (cytosol)

56. Fe-enterobactin reduction (Fe(III)-unloading)
   2 Fe-enterobactin + Reduced riboflavin => 2 Enterochelin + 2 Fe2+ + 2 H+ + Riboflavin  (cytosol)

57. Enterochelin transport (secretion periplasm)
   Enterochelin [periplasm] + H+ [periplasm] => Enterochelin [extracellular space] + H+ [cytosol]
   Genes: tolC [ECOK1_3463]

58. Enterobactin Fe(III) binding (spontaneous)
   Enterochelin + Iron (Fe3+) => Fe-enterobactin  (extracellular space)
   Genes: none (spontaneous)

59. Ferroxamine transport via ABC system (periplasm)
   ATP [cytosol] + Generic ferrioxamine-Fe-III [periplasm] + H2O [cytosol] => ADP [cytosol] + Generic ferrioxamine-Fe-III [cytosol] + H+ [cytosol] + Phosphate [cytosol]
   Genes: fhuB [ECOK1_0156] and fhuC [ECOK1_0154] and fhuD [ECOK1_0155]

60. Ferroxamine reductase
   Flavin adenine dinucleotide reduced + 2 Generic ferrioxamine-Fe-III => Flavin adenine dinucleotide oxidized + 2 Fe2+ + 2 Ferroxamine minus Fe(3) + 2 H+  (cytosol)
   Genes: fhuF [ECOK1_4876]

61. Ferroxamine (minus Fe3) secretion (to periplasm)
   Ferroxamine minus Fe(3) [cytosol] + H+ [periplasm] => Ferroxamine minus Fe(3) [periplasm] + H+ [cytosol]

62. Ferroxamine (minus Fe3) secretion (to extracellular)
   Ferroxamine minus Fe(3) [periplasm] + H+ [periplasm] => Ferroxamine minus Fe(3) [extracellular space] + H+ [cytosol]

63. Ferroxamine Fe3-loading reaction (spontaneous)
   Iron (Fe3+) + Ferroxamine minus Fe(3) => Generic ferrioxamine-Fe-III  (extracellular space)
   Genes: none (spontaneous)

64. Ferroxamine reductase
   2 Generic ferrioxamine-Fe-III + Reduced FMN => 2 Fe2+ + 2 Ferroxamine minus Fe(3) + FMN + 2 H+  (cytosol)
   Genes: fhuF [ECOK1_4876]

65. Ferroxamine reductase
   2 Generic ferrioxamine-Fe-III + Reduced riboflavin => 2 Fe2+ + 2 Ferroxamine minus Fe(3) + 2 H+ + Riboflavin  (cytosol)
   Genes: fhuF [ECOK1_4876]

66. Hydrogen sulfide oxidation
   Hydrogen sulfide + 2 O2 => 2 H+ + Sulfate  (cytosol)

67. Mercury (Hg+2) ABC transporter (periplasm)
   ATP [cytosol] + H2O [cytosol] + Mercury charged 2 [cytosol] => ADP [cytosol] + H+ [cytosol] + Mercury charged 2 [periplasm] + Phosphate [cytosol]
   Genes: cadA [ECOK1_3898]

68. Mercury (Hg+2) transport out via proton antiport (periplasm)
   H+ [periplasm] + Mercury charged 2 [cytosol] => H+ [cytosol] + Mercury charged 2 [periplasm]
   Genes: fieF [ECOK1_4383]

69. Magnesium (Mg+2) transport in/out via proton antiport (periplasm)
   2 H+ [cytosol] + Magnesium [periplasm] <=> 2 H+ [periplasm] + Magnesium [cytosol]

70. Magnesium (+2) transport in via diffusion
   Magnesium [periplasm] => Magnesium [cytosol]
   Genes: corA [ECOK1_4266]

71. Magnesium (Mg+2) ABC transporter (ubtake, periplasm), EC 3.6.3.2
   ATP [cytosol] + H2O [cytosol] + Magnesium [periplasm] => ADP [cytosol] + H+ [cytosol] + Magnesium [cytosol] + Phosphate [cytosol]
   Genes: mgtA [ECOK1_4759]

72. Molybdate transport via ABC system (periplasm), EC 3.6.3.29
   ATP [cytosol] + H2O [cytosol] + Molybdate [periplasm] => ADP [cytosol] + H+ [cytosol] + Molybdate [cytosol] + Phosphate [cytosol]
   Genes: (modA [ECOK1_0764] and modB [ECOK1_0765] and modC [ECOK1_0766]) or (cysA [ECOK1_2738] and cysT [ECOK1_2740] and cysW [ECOK1_2739] and sbp [ECOK1_4385]) or (cysA [ECOK1_2738] and cysP [ECOK1_2741] and cysT [ECOK1_2740] and cysW [ECOK1_2739])

73. Nitrious oxide transport (diffusion)
   Nitrous oxide [periplasm] <=> Nitrous oxide [cytosol]
   Genes: none (spontaneous)

74. Sodium proton antiporter (H:NA is 1.5) (periplasm)
   3 H+ [periplasm] + 2 Sodium [cytosol] => 3 H+ [cytosol] + 2 Sodium [periplasm]
   Genes: nhaB [ECOK1_1332]

75. Sodium proton antiporter (H:NA is 2) (periplasm)
   2 H+ [periplasm] + Sodium [cytosol] => 2 H+ [cytosol] + Sodium [periplasm]
   Genes: nhaA [ECOK1_0018]

76. Sodium transport out via proton antiport (cytoplasm to periplasm)
   H+ [periplasm] + Sodium [cytosol] => H+ [cytosol] + Sodium [periplasm]
   Genes: mdfA [ECOK1_0844] or ECOK1_1370

77. Ammonia reversible transport (periplasm)
   Ammonium [periplasm] <=> Ammonium [cytosol]
   Genes: amt [ECOK1_0433] (can also be spontaneous)

78. NO transport (diffusion)
   Nitric oxide [periplasm] <=> Nitric oxide [cytosol]
   Genes: none (spontaneous)

79. O2 transport via diffusion (periplasm)
   O2 [periplasm] <=> O2 [cytosol]
   Genes: none (spontaneous)

80. Phosphate reversible transport via symport (periplasm)
   H+ [periplasm] + Phosphate [periplasm] <=> H+ [cytosol] + Phosphate [cytosol]
   Genes: pitB [ECOK1_3406]

81. Phosphate transport via ABC system (uptake, periplasm), EC 3.6.3.27
   ATP [cytosol] + H2O [cytosol] + Phosphate [periplasm] => ADP [cytosol] + H+ [cytosol] + 2 Phosphate [cytosol]
   Genes: pstA [ECOK1_4175] and pstB [ECOK1_4174] and pstC [ECOK1_4176] and pstS [ECOK1_4177]

82. Sulfate transport via ABC system (periplasm), EC 3.6.3.25
   ATP [cytosol] + H2O [cytosol] + Sulfate [periplasm] => ADP [cytosol] + H+ [cytosol] + Phosphate [cytosol] + Sulfate [cytosol]
   Genes: (cysA [ECOK1_2738] and cysP [ECOK1_2741] and cysT [ECOK1_2740] and cysW [ECOK1_2739]) or (modA [ECOK1_0764] and modB [ECOK1_0765] and modC [ECOK1_0766]) or (cysA [ECOK1_2738] and cysT [ECOK1_2740] and cysW [ECOK1_2739] and sbp [ECOK1_4385])

83. Thiosulfate transport via ABC system (periplasm), EC 3.6.3.25
   ATP [cytosol] + H2O [cytosol] + Thiosulfate [periplasm] => ADP [cytosol] + H+ [cytosol] + Phosphate [cytosol] + Thiosulfate [cytosol]
   Genes: (cysA [ECOK1_2738] and cysP [ECOK1_2741] and cysT [ECOK1_2740] and cysW [ECOK1_2739]) or (cysA [ECOK1_2738] and cysT [ECOK1_2740] and cysW [ECOK1_2739] and sbp [ECOK1_4385])

84. Tungstate transport via ABC system (periplasm), EC 3.6.3.55
   ATP [cytosol] + H2O [cytosol] + Tungstate [periplasm] => ADP [cytosol] + H+ [cytosol] + Phosphate [cytosol] + Tungstate [cytosol]
   Genes: modA [ECOK1_0764] and modB [ECOK1_0765] and modC [ECOK1_0766]

85. Selenate transport via proton symport (periplasm)
   2 H+ [periplasm] + Selenate [periplasm] => 2 H+ [cytosol] + Selenate [cytosol]
   Genes: cysA [ECOK1_2738] and cysP [ECOK1_2741] and cysT [ECOK1_2740] and cysW [ECOK1_2739]

86. Selenate reductase
   Menaquinol 8 + Selenate => H2O + Menaquinone 8 + Selenite  (cytosol)
   Genes: ynfE and ECOK1_1705 and dmsB_2 [ECOK1_1706] and dmsC [ECOK1_1707]

87. Selenate glutathione reductase
   4 Reduced glutathione + 2 H+ + Selenite => Selenodiglutathione + Oxidized glutathione + 3 H2O  (cytosol)

88. Selenate glutathione reductase II
   Selenodiglutathione + H+ + Nicotinamide adenine dinucleotide phosphate - reduced => Glutathiolselenolate + Reduced glutathione + Nicotinamide adenine dinucleotide phosphate  (cytosol)

89. Selenate glutathione reductase III
   Glutathiolselenolate + Nicotinamide adenine dinucleotide phosphate - reduced => Reduced glutathione + Nicotinamide adenine dinucleotide phosphate + Selenide  (cytosol)

90. Arsenate reductase, EC 1.20.4.1
   Arsenate + 2 Reduced glutathione => Arsenite + Oxidized glutathione + H2O  (cytosol)
   Genes: arsC [ECOK1_3934] and grxB [ECOK1_1172]

91. Salmochelin S4 Fe III binding spontaneous
   Iron (Fe3+) + Salmochelin-S4 => Salmochelin-S4-Fe-III  (extracellular space)
   Genes: none (spontaneous)

92. Salmochelin S4 Fe III transport via ABC system periplasm
   ATP [cytosol] + H2O [cytosol] + Salmochelin-S4-Fe-III [periplasm] => ADP [cytosol] + H+ [cytosol] + Phosphate [cytosol] + Salmochelin-S4-Fe-III [cytosol]
   Genes: fepB [ECOK1_0604] and fepC [ECOK1_0599] and fepD [ECOK1_0602] and fepG [ECOK1_0601]

93. Salmochelin s2 Fe III sequestration
   Iron (Fe3+) + Salmochelin-S2 => Salmochelin-S2-Fe-III  (extracellular space)
   Genes: none (spontaneous)

94. Salmochelin s2 Fe III import
   H+ [periplasm] + Salmochelin-S2-Fe-III [extracellular space] => H+ [cytosol] + Salmochelin-S2-Fe-III [periplasm]
   Genes: ECOK1_1107

95. Salmochelin s2 Fe III transport via ABC system periplasm
   ATP [cytosol] + H2O [cytosol] + Salmochelin-S2-Fe-III [periplasm] => ADP [cytosol] + H+ [cytosol] + Phosphate [cytosol] + Salmochelin-S2-Fe-III [cytosol]
   Genes: fepB [ECOK1_0604] and fepC [ECOK1_0599] and fepD [ECOK1_0602] and fepG [ECOK1_0601]

96. Selenite transport via proton symport (periplasm)
   H+ [periplasm] + Selenite [periplasm] => H+ [cytosol] + Selenite [cytosol]
   Genes: cysA [ECOK1_2738] and cysP [ECOK1_2741] and cysT [ECOK1_2740] and cysW [ECOK1_2739]

97. SO2 transport via diffusion (periplasm)
   Sulfur dioxide [periplasm] <=> Sulfur dioxide [cytosol]
   Genes: none (spontaneous)

98. Sulfate transport in via proton symport (periplasm to cytoplasm)
   H+ [periplasm] + Sulfate [periplasm] => H+ [cytosol] + Sulfate [cytosol]
   Genes: ychM [ECOK1_1359]

99. Cadmium (Cd+2) ABC transporter (periplasm), EC 3.6.3.46, 3.6.3.3
   ATP [cytosol] + Cadmium [cytosol] + H2O [cytosol] => ADP [cytosol] + Cadmium [periplasm] + H+ [cytosol] + Phosphate [cytosol]
   Genes: cadA [ECOK1_3898]

100. Cadmium (+2) transport in via permease (no H+)
   Cadmium [periplasm] => Cadmium [cytosol]
   Genes: zupT [ECOK1_3471]

101. Cadmium (Cd+2) transport out via proton antiport (periplasm)
   Cadmium [cytosol] + H+ [periplasm] => Cadmium [periplasm] + H+ [cytosol]
   Genes: fieF [ECOK1_4383] or zitB [ECOK1_0751]

102. Cobalt (Co+2) ABC transporter (periplasm)
   ATP [cytosol] + Co2+ [cytosol] + H2O [cytosol] => ADP [cytosol] + Co2+ [periplasm] + H+ [cytosol] + Phosphate [cytosol]
   Genes: cadA [ECOK1_3898]

103. Cobalt transport in via permease (no H+)
   Co2+ [periplasm] => Co2+ [cytosol]
   Genes: zupT [ECOK1_3471] or corA [ECOK1_4266]

104. Cobalt (Co+2) transport out via proton antiport (periplasm)
   Co2+ [cytosol] + H+ [periplasm] => Co2+ [periplasm] + H+ [cytosol]
   Genes: zitB [ECOK1_0751] or fieF [ECOK1_4383]

105. Manganese (Mn+2) transport out via proton antiport (periplasm)
   H+ [periplasm] + Manganese [cytosol] => H+ [cytosol] + Manganese [periplasm]
   Genes: fieF [ECOK1_4383] or zitB [ECOK1_0751]

106. Manganese transport in via permease (no H+)
   Manganese [periplasm] => Manganese [cytosol]
   Genes: zupT [ECOK1_3471]

107. Nickle (Ni+2) ABC transporter (periplasm), EC 3.6.3.24
   ATP [cytosol] + H2O [cytosol] + Nickel [cytosol] => ADP [cytosol] + H+ [cytosol] + Nickel [periplasm] + Phosphate [cytosol]
   Genes: cadA [ECOK1_3898]

108. Nickel (+2) transport in via permease (no H+)
   Nickel [periplasm] => Nickel [cytosol]
   Genes: corA [ECOK1_4266]

109. Nickle (Ni+2) transport out via proton antiport (periplasm)
   H+ [periplasm] + Nickel [cytosol] => H+ [cytosol] + Nickel [periplasm]
   Genes: fieF [ECOK1_4383] or zitB [ECOK1_0751]

110. Nickel transport via ABC system (uptake, periplasm), EC 3.6.3.24
   ATP [cytosol] + H2O [cytosol] + Nickel [periplasm] => ADP [cytosol] + H+ [cytosol] + Nickel [cytosol] + Phosphate [cytosol]
   Genes: (nikA [ECOK1_3905] and nikB [ECOK1_3906] and nikC [ECOK1_3907] and nikD [ECOK1_3908] and nikE [ECOK1_3909]) or mgtA [ECOK1_4759]

111. Nitrite transport in via proton symport, reversible (periplasm)
   H+ [periplasm] + Nitrite [periplasm] <=> H+ [cytosol] + Nitrite [cytosol]
   Genes: ECOK1_3786 or narK [ECOK1_1378]

112. Nitrate transport in via nitrite antiport (periplasm)
   Nitrite [cytosol] + Nitrate [periplasm] => Nitrite [periplasm] + Nitrate [cytosol]
   Genes: narK [ECOK1_1378]

113. Potassium ABC transporter (periplasm), EC 3.6.3.10, 3.6.3.12
   ATP [cytosol] + H2O [cytosol] + Potassium [periplasm] => ADP [cytosol] + H+ [cytosol] + Potassium [cytosol] + Phosphate [cytosol]
   Genes: kdpA [ECOK1_0707] and kdpB [ECOK1_0706] and kdpC [ECOK1_0705]

114. Potassium transport out via proton antiport (periplasm)
   H+ [periplasm] + Potassium [cytosol] => H+ [cytosol] + Potassium [periplasm]
   Genes: ECOK1_1370 or mdfA [ECOK1_0844] or kefB [ECOK1_3770] or kefC [ECOK1_0046]

115. Potassium transport in via proton symport (periplasm)
   H+ [periplasm] + Potassium [periplasm] => H+ [cytosol] + Potassium [cytosol]
   Genes: (sapD [ECOK1_1512] and trkA [ECOK1_3709] and trkH [ECOK1_4318]) or kch [ECOK1_1405] or kup [ECOK1_4196]

116. Zinc (Zn+2) transport out via proton antiport (periplasm)
   H+ [periplasm] + Zinc [cytosol] => H+ [cytosol] + Zinc [periplasm]
   Genes: fieF [ECOK1_4383] or zitB [ECOK1_0751]

117. Zinc transport in via permease (no H+)
   Zinc [periplasm] => Zinc [cytosol]
   Genes: zupT [ECOK1_3471]

118. Zinc (Zn+2) ABC transporter, efflux (periplasm), EC 3.6.3.5
   ATP [cytosol] + H2O [cytosol] + Zinc [cytosol] => ADP [cytosol] + H+ [cytosol] + Phosphate [cytosol] + Zinc [periplasm]
   Genes: cadA [ECOK1_3898]

119. Zinc (Zn+2) transport via ABC system (periplasm), EC 3.6.3.5
   ATP [cytosol] + H2O [cytosol] + Zinc [periplasm] => ADP [cytosol] + H+ [cytosol] + Phosphate [cytosol] + Zinc [cytosol]
   Genes: znuA [ECOK1_1976] and znuB [ECOK1_1978] and znuC [ECOK1_1977]

Genes: cusC, cusF, cusB, cusA, arsC, grxB, ECOK1_1370, ECOK1_3617, cadA, fieF, zitB, zupT, clcA, ECOK1_1710, corA, cueO, copA, pspE, fes, ssuD, feoB, mntH, fepB, fepC, fepD, fepG, fhuB, fhuC, fhuD, tolC, fhuF, mgtA, modA, modB, modC, cysA, cysT, cysW, sbp, cysP, nhaB, nhaA, mdfA, amt, nikA, nikB, nikC, nikD, nikE, ECOK1_3786, narK, pitB, pstA, pstB, pstC, pstS, kdpA, kdpB, kdpC, sapD, trkA, trkH, kch, kup, kefB, kefC, ynfE, ECOK1_1705, dmsB_2, dmsC, znuA, znuB, znuC, ECOK1_1111, ECOK1_1107, ychM

Subsystem: Inorganic Ion Transport and Metabolism